Target: MAGEA6
Organism: Homo sapiens
Identifier: P43360
Protein name: Melanoma-associated antigen 6

Regulation collected from pathway and interaction resources:
CRBN+CUL4A+DDB1+RBX1 complex inhibits MAGEA6 [SIGNOR; PMID 31267705]
DCAF12 (DDB1- and CUL4-associated factor 12) inhibits MAGEA6 [SIGNOR; PMID 31267705]
Signalling regulators without a cited paper, each activates MAGEA6: CDK6, MAP3K7 [Wang]
hsa-miR-34a targets the mRNA of MAGEA6 [miRTarBase; PMID 21177782]
Binding partners, no direction known: ATPAF2 [HINT, HuRI, IntAct; PMID 25910212, 25416956, 32296183]; BCL7B [HuRI, IntAct; PMID 25416956, 32296183]; EXOC5 [HuRI, IntAct; PMID 25416956, 32296183]; GFOD1 [HuRI, IntAct; PMID 25416956, 32296183]; KLHL38 [HuRI, IntAct; PMID 25416956, 32296183]; LIN37 [HuRI, IntAct; PMID 25416956, 32296183]; LSM2 [HuRI, IntAct; PMID 25416956, 32296183]; MORN3 [HuRI, IntAct; PMID 25416956, 32296183]; NCK2 [HuRI, IntAct; PMID 25416956, 32296183]; RASSF4 [HuRI, IntAct; PMID 25416956, 32296183]; RPL37A [HuRI, IntAct; PMID 25416956, 32296183]; SH2D4A [HuRI, IntAct; PMID 25416956, 32296183]; STAMBPL1 [HuRI, IntAct; PMID 25416956, 32296183]; TRIM26 [HuRI, IntAct; PMID 21516116, 32296183]; TSPYL6 [HuRI, IntAct; PMID 32296183]; TULP3 [HuRI, IntAct; PMID 25416956, 31515488, 32296183]

Intercellular roles and location: intracellular